# 23S rRNA (adenine2503-C8)-methyltransferase
EC 2.1.1.224
Class: Transferases > Transferring one-carbon groups > Methyltransferases
Systematic name: S-adenosyl-L-methionine:23S rRNA (adenine2503-C8)-methyltransferase
Also called: Cfr (gene name)

[Reaction]
- 2 S-adenosyl-L-methionine + adenine2503 in 23S rRNA + 2 reduced [2Fe-2S] ferredoxin = S-adenosyl-L-homocysteine + L-methionine + 5'-deoxyadenosine + 8-methyladenine2503 in 23S rRNA + 2 oxidized [2Fe-2S] ferredoxin

[Substrates]
- S-adenosyl-L-methionine; adenine2503 in 23S rRNA; reduced [2Fe-2S] ferredoxin

[Products]
- S-adenosyl-L-homocysteine; L-methionine; 5'-deoxyadenosine; 8-methyladenine2503 in 23S rRNA; oxidized [2Fe-2S] ferredoxin

[Comment]
- This enzyme is a member of the 'AdoMet radical' (radical SAM) family. S-Adenosyl-L-methionine acts as both a radical generator and as the source of the appended methyl group. It contains an [4Fe-4S] cluster [3,6,7]. Cfr is an plasmid-acquired methyltransferase that protects cells from the action of antibiotics [1]. The enzyme methylates adenosine at position 2503 of 23S rRNA by a radical mechanism, transferring a CH2 group from S-adenosyl-L-methionine while retaining the hydrogen at the C-8 position of the adenine. Cfr first transfers an CH2 group to a conserved cysteine (Cys338 in Staphylococcus aureus) [7], the generated radical from a second S-adenosyl-L-methionine then attacks the methyl group, exctracting a hydrogen. The formed radical forms a covalent intermediate with the adenine group of the tRNA [8]. The enzyme will also methylate 2-methyladenine produced by the action of EC 2.1.1.192 [23S rRNA (adenine2503-C2)-methyltransferase].

[Orthologs]
- 23S rRNA (adenine-C8)-methyltransferase (cfr, K15632)

[History]
- EC 2.1.1.224 created 2011, modified 2014

[References]
- Giessing AM et al. Identification of 8-methyladenosine as the modification catalyzed by the radical SAM methyltransferase Cfr that confers antibiotic resistance in bacteria. RNA 15:327-36 (2009) PMID:19144912
- Kaminska KH et al. Insights into the structure, function and evolution of the radical-SAM 23S rRNA methyltransferase Cfr that confers antibiotic resistance in bacteria. Nucleic Acids Res 38:1652-63 (2010) PMID:20007606
- Yan F et al. RlmN and Cfr are radical SAM enzymes involved in methylation of ribosomal RNA. J Am Chem Soc 132:3953-64 (2010) PMID:20184321
- Yan F and Fujimori DG. RNA methylation by radical SAM enzymes RlmN and Cfr proceeds via methylene transfer and hydride shift. Proc Natl Acad Sci U S A 108:3930-4 (2011) PMID:21368151
- Grove TL et al. A radically different mechanism for S-adenosylmethionine-dependent methyltransferases. Science 332:604-7 (2011) PMID:21415317
- Boal AK et al. Structural basis for methyl transfer by a radical SAM enzyme. Science 332:1089-92 (2011) PMID:21527678
- Grove TL et al. Cfr and RlmN contain a single [4Fe-4S] cluster, which directs two distinct reactivities for S-adenosylmethionine: methyl transfer by SN2 displacement and radical generation. J Am Chem Soc 133:19586-9 (2011) PMID:21916495
- Grove TL et al. A substrate radical intermediate in catalysis by the antibiotic resistance protein Cfr. Nat Chem Biol 9:422-7 (2013) PMID:23644479
